# AXIN1
Type: protein
Organism: Homo sapiens
Identifier: O15169
Protein name: Axin-1

Curated causal relations that act on it:
- XAV939 (chemical) up-regulates AXIN1 (indirect).
  Evidence (PMID 19759537; Homo sapiens): Using a quantitative chemical proteomic approach, we discovered that xav939 stabilizes axin by inhibiting the poly-adp-ribosylating enzymes tankyrase 1 and tankyrase 2
- APC2 (Adenomatous polyposis coli protein 2) up-regulates AXIN1 by binding; target in GSK3B/Axin/APC.
  Evidence (PMID 9601641; Homo sapiens): Human axin (haxin) binds directly to beta-catenin, gsk3 beta, and apc in vitro, and the endogenous proteins are found in a complex in cells.
- AXIN1 (Axin-1) up-regulates the activity of AXIN1 by binding.
  Evidence (PMID 17529994; Homo sapiens): The axin dix domain has a novel structural fold largely composed of beta-strands that engage in head-to-tail self-interaction to form filaments in the crystal
- CSNK1D (Casein kinase I isoform delta) up-regulates AXIN1 by binding; target in GSK3B/Axin/APC.
  Evidence (PMID 12000790; Homo sapiens): We conclude that a major role of axin in the wnt is to provide the kinase activity that initiates the beta-catenin phosphorylation cascade at s45. This process is mediated by cki, the alfa, delta, or epsilon isoform, all detected in association with axin by lc/ms.
- DVL2 (Segment polarity protein dishevelled homolog DVL-2) up-regulates the activity of AXIN1 by binding.
  Evidence (PMID 17529994; Homo sapiens): Dishevelled (dvl) transduces the wnt signal by interacting with the cytoplasmic axin complex.
- GNAS (Guanine nucleotide-binding protein G(s) subunit alpha isoforms short) up-regulates AXIN1 by binding; target in GSK3B/Axin/APC.
  Evidence (PMID 16293724; Homo sapiens): We show that pge2 stimulates colon cancer cell growth through its heterotrimeric guanine nucleotide-binding protein (g protein) coupled receptor, ep2, by a signaling route that involves the activation of phosphoinositide 3-kinase and the protein kinase akt by free g protein bg subunits and the direct association of the g protein as subunit with the regulator of g protein signaling (rgs) domain of axin.
- GSK3B (Glycogen synthase kinase-3 beta) up-regulates AXIN1 by binding; acting in GSK3B/Axin/APC; target in GSK3B/Axin/APC.
  Evidence (PMID 9734785; Homo sapiens): Interaction with beta-catenin and GSK-3beta was required for the Axin-mediated beta-catenin reduction.
  Evidence (PMID 10318824; Homo sapiens): From the binding experiments, we defined the domains of Axin that bind glycogen synthase kinase-3beta (GSK-3beta) and beta-catenin. We also examined the ability of each Axin mutant to inhibit lymphoid enhancer factor-1 (Lef-1) reporter activity in a cell line expressing high levels of beta-catenin.
- CSNK1A1 (Casein kinase I isoform alpha) up-regulates the activity of AXIN1 by phosphorylation at Ser75 (LGYEPEGsASPTPPY), Ser469 (AHEENPEsILDEHVQ), Ser77 (YEPEGSAsPTPPYLK).
  Evidence (PMID 17318175; in vitro): Four sites, S80, S82, S222, and S473, were identified to be PP1 regulated (Supplementary Figure 3). Three of them (S80, S82, and S473) were also phosphorylated in vitro by CKI and are conserved between axin1 and axin2/conductin. This suggests that cumulative phosphorylation of axin is required for it to fully downregulate Wnt/beta_catenin signaling.
- CSNK1D (Casein kinase I isoform delta) up-regulates AXIN1 by phosphorylation at Ser46 (PASYSFCsGKGVGIK); target in GSK3B/Axin/APC.
  Evidence (PMID 12000790; Homo sapiens): We conclude that a major role of axin in the wnt is to provide the kinase activity that initiates the betBeta-catenin phosphorylation cascade at s45 . This process is mediated by cki, the alfa, delta, or ? Isoform, all detected in association with axin by lc/mscomplex of axin and casein kinase i (cki) induces betBeta-catenin phosphorylation at a single site: serine 45 (s45)
- CSNK1E (Casein kinase I isoform epsilon) up-regulates AXIN1 by phosphorylation; target in GSK3B/Axin/APC.
  Evidence (PMID 12000790; Homo sapiens): We conclude that a major role of axin in the wnt is to provide the kinase activity that initiates the betBeta-catenin phosphorylation cascade at s45. This process is mediated by cki, the alfa, delta, or ? Isoform, all detected in association with axin by lc/ms.
- GSK3B (Glycogen synthase kinase-3 beta) up-regulates the activity of AXIN1 by phosphorylation at Thr481 (HVQRVLRtPGRQSPG), Ser486 (LRTPGRQsPGPGHRS).
  Evidence (PMID 10581160; Homo sapiens): Axin residues T609 and S614 are physiological GSK3beta targets. Axin phosphorylation in the regulation of b-catenin stability. When active (left), GSK3b phosphorylates Axin as well as APC and b-catenin. The phosphorylated form of Axin binds strongly to b-catenin and promotes the phosphorylation of b-catenin by GSK3b, leading to strong interaction with b-TrCP
- GSK3B (Glycogen synthase kinase-3 beta) up-regulates AXIN1 by phosphorylation; acting in GSK3B/Axin/APC; target in GSK3B/Axin/APC.
  Evidence (PMID 23579495; Homo sapiens): Phosphorylation by GSK3 kept Axin activated (open) for _-catenin interaction and poised for engagement of LRP6.
- AMER1 (APC membrane recruitment protein 1) up-regulates the activity of AXIN1 by relocalization; target in GSK3B/Axin/APC.
  Evidence (PMID 21304492; Homo sapiens): Amer1 binds ck1gamma, recruits axin and gsk3beta to the plasma membrane and promotes complex formation between axin and lrp6.
- MACF1 (Microtubule-actin cross-linking factor 1, isoforms 1/2/3/4/5) destabilizes AXIN1 (indirect).
  Evidence (PMID 16815997; Homo sapiens): In the absence of wnt, macf1 associated with a complex that contained axin, betBeta-catenin, gsk3beta, and apc. Upon wnt stimulation, macf1 appeared to be involved in the translocation and subsequent binding of the axin complex to lrp6 at the cell membrane. Macf1 is involved in the translocation of the complex containing axin, Beta-catenin, and gsk3_ but not apc from the cytosol to the cell membrane, where axin and macf1 bind to lrp-5/6. Subsequently, gsk3_ is inactivated by phosphorylation, axin is degraded, and Beta-catenin is released and enters the nucleus, where it can activate the wnt-responsive genes.
- WNT5A (Protein Wnt-5a) down-regulates AXIN1 (indirect); target in GSK3B/Axin/APC.
  Evidence (PMID 21078818; Homo sapiens): We demonstrate here that prototype canonical wnt3a and noncanonical wnt5a ligands specifically trigger completely unrelated endogenous coreceptors-lrp5/6 and ror1/2, respectively-through a common mechanism that involves their wnt-dependent coupling to the frizzled (fzd) coreceptor and recruitment of shared components, including dishevelled (dvl), axin, and glycogen synthase kinase 3 (gsk3).
- TNKS (Poly [ADP-ribose] polymerase tankyrase-1) destabilizes AXIN1 by ADP-ribosylation.
  Evidence (PMID 19759537; Homo sapiens): Together, these findings are consistent with the hypothesis that TNKS promotes the ubiquitination and degradation of axin, which may be mediated, at least in part, through the direct PARsylation of axin.
- TNKS2 (Poly [ADP-ribose] polymerase tankyrase-2) destabilizes AXIN1 by ADP-ribosylation.
  Evidence (PMID 19759537; Homo sapiens): Together, these findings are consistent with the hypothesis that TNKS promotes the ubiquitination and degradation of axin, which may be mediated, at least in part, through the direct PARsylation of axin.
- DVL1 (Segment polarity protein dishevelled homolog DVL-1) down-regulates the activity of AXIN1 by binding; target in GSK3B/Axin/APC.
  Evidence (PMID 10196136; Chlorocebus aethiops): We have recently found that Dvl-1 directly binds to Axin and that the binding of Dvl-1 to Axin does not affect the interaction of GSK-3beta with Axin. It is possible that the binding of Dvl to Axin induces the structural change of the Axin complex; therefore GSK-3beta does not effectively phosphorylate Axin. This is the first demostration showing that Dvl inhibits the function of GSK-3beta directly.
- PP1 (protein family: PPP1CC, PPP1CA, PPP1CB) down-regulates the activity of AXIN1 by dephosphorylation at Ser217 (YTRTGSEsPKVCSDQ).
  Evidence (PMID 17318175; Homo sapiens): The data suggest that PP1 controls Wnt signaling through interaction with, and regulated dephosphorylation of, axin  Axin phosphorylation markedly enhances the binding of glycogen synthase kinase 3, leading to a more active beta-catenin destruction complex. Wnt-regulated changes in axin phosphorylation, mediated by PP1, may therefore determine beta-catenin transcriptional activity  Four sites, S80, S82, S222, and S473, were identified to be PP1 regulated
- PPM1A (Protein phosphatase 1A) down-regulates AXIN1 by dephosphorylation; target in GSK3B/Axin/APC.
  Evidence (PMID 10644691; Homo sapiens): Pp2c utilizes axin as a substrate both in vitro and in vivo and decreases its half-life. These results indicate that pp2c is a positive regulator of wnt signal transduction and mediates its effects through the dephosphorylation of axin.
- PPM1A (Protein phosphatase 1A) destabilizes AXIN1 by dephosphorylation.
  Evidence (PMID 10644691; Homo sapiens): In addition, PP2C expression relieves Axin-mediated repression of LEF-1-dependent transcription. PP2C utilizes Axin as a substrate both in vitro and in vivo and decreases its half-life. These results indicate that PP2C is a positive regulator of Wnt signal transduction and mediates its effects through the dephosphorylation of Axin.
- PPP1CA (Serine/threonine-protein phosphatase PP1-alpha catalytic subunit) down-regulates the activity of AXIN1 by dephosphorylation at Ser75 (LGYEPEGsASPTPPY), Ser469 (AHEENPEsILDEHVQ), Ser217 (YTRTGSEsPKVCSDQ), Ser77 (YEPEGSAsPTPPYLK).
  Evidence (PMID 17318175; Homo sapiens): The data suggest that PP1 controls Wnt signaling through interaction with, and regulated dephosphorylation of, axin  Axin phosphorylation markedly enhances the binding of glycogen synthase kinase 3, leading to a more active beta-catenin destruction complex. Wnt-regulated changes in axin phosphorylation, mediated by PP1, may therefore determine beta-catenin transcriptional activity  Four sites, S80, S82, S222, and S473, were identified to be PP1 regulated
- PPP1CB (Serine/threonine-protein phosphatase PP1-beta catalytic subunit) down-regulates the activity of AXIN1 by dephosphorylation at Ser77 (YEPEGSAsPTPPYLK), Ser469 (AHEENPEsILDEHVQ), Ser217 (YTRTGSEsPKVCSDQ), Ser75 (LGYEPEGsASPTPPY).
  Evidence (PMID 17318175; Homo sapiens): The data suggest that PP1 controls Wnt signaling through interaction with, and regulated dephosphorylation of, axin  Axin phosphorylation markedly enhances the binding of glycogen synthase kinase 3, leading to a more active beta-catenin destruction complex. Wnt-regulated changes in axin phosphorylation, mediated by PP1, may therefore determine beta-catenin transcriptional activity  Four sites, S80, S82, S222, and S473, were identified to be PP1 regulated
- PPP1CC (Serine/threonine-protein phosphatase PP1-gamma catalytic subunit) down-regulates the activity of AXIN1 by dephosphorylation at Ser75 (LGYEPEGsASPTPPY), Ser77 (YEPEGSAsPTPPYLK), Ser469 (AHEENPEsILDEHVQ), Ser217 (YTRTGSEsPKVCSDQ).
  Evidence (PMID 17318175; Homo sapiens): The data suggest that PP1 controls Wnt signaling through interaction with, and regulated dephosphorylation of, axin  Axin phosphorylation markedly enhances the binding of glycogen synthase kinase 3, leading to a more active beta-catenin destruction complex. Wnt-regulated changes in axin phosphorylation, mediated by PP1, may therefore determine beta-catenin transcriptional activity  Four sites, S80, S82, S222, and S473, were identified to be PP1 regulated
- LRP5 (Low-density lipoprotein receptor-related protein 5) down-regulates the quantity of AXIN1 by relocalization.
  Evidence (PMID 11336703; Mus musculus): Axin is a protein that interacts with the intracellular domain of LRP-5. LRP-5 active form bind Axin and induce LEF-1 activation by destabilizing Axin and stabilizing beta-catenin.
- LRP6 (Low-density lipoprotein receptor-related protein 6) down-regulates the activity of AXIN1 by relocalization.
  Evidence (PMID 18632848; Homo sapiens): The phosphorylation of lrp6 generates a docking site for axin and recruits it to the plasma membrane, where axin is inactivated and/or targeted for degradation by an unknown mechanism.
  Evidence (PMID 16890161; Homo sapiens): The phosphorylation of lrp6 generates a docking site for axin and recruits it to the plasma membrane, where axin is inactivated and/or targeted for degradation by an unknown mechanism.
  Evidence (PMID 12897152; Homo sapiens): The phosphorylation of lrp6 generates a docking site for axin and recruits it to the plasma membrane, where axin is inactivated and/or targeted for degradation by an unknown mechanism.
- RNF146 (E3 ubiquitin-protein ligase RNF146) destabilizes AXIN1 by ubiquitination.
  Evidence (PMID 21478859; Homo sapiens): Here, we identify RNF146, a RING-domain E3 ubiquitin ligase, as a positive regulator of Wnt signalling. RNF146 promotes Wnt signalling by mediating tankyrase-dependent degradation of axin. Mechanistically, RNF146 directly interacts with poly(ADP-ribose) through its WWE domain, and promotes degradation of PARsylated proteins. Using proteomics approaches, we have identified BLZF1 and CASC3 as further substrates targeted by tankyrase and RNF146 for degradation.
- RNF146 (E3 ubiquitin-protein ligase RNF146) down-regulates the quantity of AXIN1 by ubiquitination.
  Evidence (PMID 21799911; Homo sapiens): By RNAi screening, we identified the RNF146 RING-type ubiquitin E3 ligase as a positive regulator of Wnt signaling that operates with tankyrase to maintain low steady-state levels of Axin proteins.
- TNKS (Poly [ADP-ribose] polymerase tankyrase-1) destabilizes AXIN1 by ubiquitination.
  Evidence (PMID 19759537; Homo sapiens): Both tankyrase isoforms interact with a highly conserved domain of axin and stimulate its degradation through the ubiquitin-proteasome pathway.
- TNKS2 (Poly [ADP-ribose] polymerase tankyrase-2) destabilizes AXIN1 by ubiquitination.
  Evidence (PMID 19759537; Homo sapiens): Both tankyrase isoforms interact with a highly conserved domain of axin and stimulate its degradation through the ubiquitin-proteasome pathway.